GalR regulon
Thermotoga neapolitana DSM 4359, RegPrecise 3

Biological process: Galactosides utilization
Effector: Galactose
Regulator family: LacI
Regulator locus tag: CTN_1371
Regulog: GalR - Thermotogales
Regulator type: Transcription factor
Regulation mode: repressor
Size: 19 genes in 1 operons
Method: comparative genomics reconstruction; positions are relative to the first gene's start codon

Regulated operons:
- ganE-ganF-ganG-ganA-galR-galX-galY-galZ-ltpE-ltpF-ltpG-ltpK-lacA-ltpL-lacZ-lacZ-galA-galT-galK. Sites: CTGTGAACGTTCACGG at -63 (score 5); ACGGTAACGTTTACGT at -62 (score 5.6); ACATAAACGTTCACGG at 8 (score 4.9). Genes: ganE (CTN_1367): Galactose oligosaccharide ABC transporter, substrate binding periplasmic protein; ganF (CTN_1368): Galactose oligosaccharide ABC transporter, permease protein; ganG (CTN_1369): Galactose oligosaccharide ABC transporter, permease protein; ganA (CTN_1370): Arabinogalactan endo-1,4-beta-galactosidase (EC 3.2.1.89); galR (CTN_1371): Predicted regulator of galactoside utilization, LacI family; galX (CTN_1372): Predicted galactoside ABC transporter type II, sugar-binding protein; galY (CTN_1373): Predicted galactoside ABC transporter type II, permease protein 1; galZ (CTN_1374): Predicted galactoside ABC transporter type II, permease protein 2; ltpE (CTN_1375): Predicted galactoside ABC transporter, sugar-binding protein; ltpF (CTN_1376): Predicted galactoside ABC transporter, permease protein 1; ltpG (CTN_1377): Predicted galactoside ABC transporter, permease protein 2; ltpK (CTN_1378): Predicted galactoside ABC transporter, ATP-binding protein 1; lacA (CTN_1379): Beta-galactosidase (EC 3.2.1.23), LacA family; ltpL (CTN_1380): Predicted galactoside ABC transporter, ATP-binding protein 2; lacZ (CTN_1381): Beta-galactosidase (EC 3.2.1.23), LacZ family; lacZ (CTN_1382): Beta-galactosidase (EC 3.2.1.23), LacZ family; galA (CTN_1383): Alpha-galactosidase (EC 3.2.1.22); galT (CTN_1384): Galactose-1-phosphate uridylyltransferase (EC 2.7.7.10); galK (CTN_1385): Galactokinase (EC 2.7.1.6).
